Dinitrochlorobenzene
Oncorhynchus mykiss, Comparative Toxicogenomics Database, MeSH D004137

Effects on cell and tissue processes:
- [malachite green results in decreased glutathione derivative biosynthetic process] which results in decreased glutathionylation of Dinitrochlorobenzene, in Microsomes, Liver (PMID 28802653)
